galS regulon
Escherichia coli K-12 MG1655, CoryneRegNet 7

Regulator gene: b2151, DNA-binding transcriptional dual regulator GalS

Repressed targets (10):
Operon starting at b2150
  - mglC (b2148), D-galactose/methyl-galactoside ABC transporter membrane subunit: experimental (RegulonDB)
  - mglA (b2149), D-galactose/methyl-galactoside ABC transporter ATP binding subunit: experimental (RegulonDB)
  - mglB (b2150), D-galactose/methyl-galactoside ABC transporter periplasmic binding protein: site TTGAAAGCGGTTACAT, experimental (RegulonDB)
- galP (b2943), galactose:H(+) symporter: site TTCACAGTTGTTACAT and ACTCAATTATTTTCAT and GGTGTAATTGCTGGCG and CTGAAACCGATTACAC and TTGTAATATTTTCATA and GTGTAAGCGATTACAC, experimental (RegulonDB)
Operon starting at b0759
  - galM (b0756), galactose-1-epimerase: experimental (RegulonDB)
  - galE (b0759), UDP-glucose 4-epimerase: site GTGGAATCGTTTACAC, experimental (RegulonDB); site TGTAACCGCTACCACC and GTGGAATCGTTTACAC, experimental (RegulonDB)
  - galK (b0757), galactokinase: experimental (RegulonDB)
  - galT (b0758), galactose-1-phosphate uridylyltransferase: experimental (RegulonDB)
- galS (b2151), DNA-binding transcriptional dual regulator GalS: site GGGAAACCGTTGCCAC and ATGGAAACGGTTACAG, experimental (RegulonDB)
- galR (b2837), DNA-binding transcriptional dual regulator GalR: site ATGTAAGCGTTTACCC, experimental (RegulonDB)
